BioModels BIOMD0000000989, file SMAD2_dose_kinetics.xml: Strasen2018 – TGFβ SMAD Signalling - Dose dependent dynamics upon TGFβ stimulation

This model simulates TGFb dose dependent kinetics of The SMADs. TGFb ligand dose applied are 1pM, 2.5pM, 5pM, 25pM, and 100pM as explained in the manuscript.

Compartments: cyt (size 2); nuc (size 1)

Species
- TGFb_R1_surface: in cyt; initial 16.1097
- TGFb_R2_surface: in cyt; initial 6.94112
- TGFb_R1_endo: in cyt; initial 18.7631
- TGFb_R2_endo: in cyt; initial 28.0581
- TGFb: in cyt; initial 1
- TGFb_In: in cyt; initial 0
- Active_R2: in cyt; initial 0
- Active_Rec: in cyt; initial 0
- Active_Rec_endo: in cyt; initial 0
- Inactive_Rec: in cyt; initial 0
- pS2_c: in cyt; initial 0
- S2_c: in cyt; initial 638.643
- S4_c: in cyt; initial 460.476
- pS2_pS2_S4_c: in cyt; initial 0
- pS2_pS2_pS2_c: in cyt; initial 0
- Smad7mRNA: in cyt; initial 0.0564201
- S7: in cyt; initial 12.0434
- Smad7mRNA1: in nuc; initial 0.367083
- pS2_n: in nuc; initial 0
- pS2_pS2_S4_n: in nuc; initial 0
- pS2_pS2_pS2_n: in nuc; initial 0
- S2_n: in nuc; initial 237.399
- S4_n: in nuc; initial 169.417

Reactions
1. reaction1: TGFb => (nothing)
   modifier: TGFb_R2_surface (raises the rate)
   rate = cyt * Function_for_reaction1_0(TGFb, TGFb_R2_surface, k_medium, kf_R2_activation)
2. reaction2: TGFb_R2_surface => (nothing)
   modifier: TGFb (raises the rate)
   rate = cyt * Function_for_reaction2_0(TGFb, TGFb_R2_surface, kf_R2_activation)
3. reaction3: (nothing) => Active_R2
   modifiers: TGFb (raises the rate), TGFb_R2_surface (raises the rate)
   rate = cyt * Function_for_reaction3_0(TGFb, TGFb_R2_surface, kf_R2_activation)
4. reaction4: Active_R2 => (nothing)
   rate = cyt * Function_for_reaction4_0(Active_R2, index_kb_R2, kf_R2_activation)
5. reaction5: (nothing) => TGFb_R2_surface
   modifier: Active_R2 (raises the rate)
   rate = cyt * Function_for_reaction5_0(Active_R2, index_kb_R2, kf_R2_activation)
6. reaction6: (nothing) => TGFb
   modifier: Active_R2 (raises the rate)
   rate = cyt * Function_for_reaction6_0(Active_R2, index_kb_R2, k_medium, kf_R2_activation)
7. reaction7: TGFb_R1_surface + Active_R2 => Active_Rec
   rate = cyt * kf_R1_activation * TGFb_R1_surface * Active_R2
8. reaction8: Active_Rec => TGFb_R1_surface + Active_R2
   rate = cyt * Function_for_reaction8_0(Active_Rec, index_kb_R1, kf_R1_activation)
9. reaction9: Active_Rec_endo => TGFb_R1_endo + TGFb_In
   rate = cyt * kdeg_R2 * Active_Rec_endo
10. reaction10: Active_Rec_endo => TGFb_R2_endo + TGFb_In
   rate = cyt * kdeg_R1 * Active_Rec_endo
11. reaction11: Active_Rec_endo => TGFb_R1_endo + TGFb_R2_endo
   rate = cyt * kin_deg_Ligand * Active_Rec_endo
12. reaction12: TGFb_R1_endo => (nothing)
   rate = cyt * kdeg_R1 * TGFb_R1_endo
13. reaction13: TGFb_R2_endo => (nothing)
   rate = cyt * kdeg_R2 * TGFb_R2_endo
14. reaction14: Active_Rec + S7 => Inactive_Rec
   rate = cyt * kf_Seq_S7_Rec * Active_Rec * S7
15. reaction15: Inactive_Rec => Active_Rec + S7
   rate = cyt * Function_for_reaction15_0(Inactive_Rec, index_seq_kb, kf_Seq_S7_Rec)
16. reaction16: Inactive_Rec => TGFb_R1_surface + TGFb_R2_surface + S7
   rate = cyt * Function_for_reaction16_0(Inactive_Rec, index_induced_ligand_deg, kin_deg_Ligand)
17. reaction17: Inactive_Rec => TGFb_R1_surface + TGFb_In + S7
   rate = cyt * Function_for_reaction17_0(Inactive_Rec, index_induced_R2_deg, kdeg_R2)
18. reaction18: TGFb_R1_surface => TGFb_R1_endo
   rate = cyt * k_in_1 * TGFb_R1_surface
19. reaction19: TGFb_R2_surface => TGFb_R2_endo
   rate = cyt * k_in_2 * TGFb_R2_surface
20. reaction20: TGFb_R1_endo => TGFb_R1_surface
   rate = cyt * Function_for_reaction20_0(TGFb_R1_endo, index_k_out_1_relative_speed, k_in_1)
21. reaction21: TGFb_R2_endo => TGFb_R2_surface
   rate = cyt * Function_for_reaction21_0(TGFb_R2_endo, index_k_out_2_relative_speed, k_in_2)
22. reaction22: Active_Rec => Active_Rec_endo
   rate = cyt * Function_for_reaction22_0(Active_Rec, index_active_Rec_internalize, k_in_1)
23. reaction23: Active_Rec_endo => TGFb_R1_endo + TGFb_R2_endo + TGFb_In
   rate = cyt * k_disso_Active_Rec * Active_Rec_endo
24. reaction24: TGFb_In => (nothing)
   rate = cyt * kin_deg_Ligand * TGFb_In
25. reaction25: S2_c => pS2_c
   modifier: Active_Rec_endo (raises the rate)
   rate = cyt * Function_for_reaction25_0(Active_Rec_endo, S2_c, k_phosphorylation)
26. reaction26: 2 pS2_c + S4_c => pS2_pS2_S4_c
   rate = cyt * kf_trimmer * pS2_c^2 * S4_c
27. reaction27: pS2_pS2_S4_c => 2 pS2_c + S4_c
   rate = cyt * kb_trimmer * pS2_pS2_S4_c
28. reaction28: 2 pS2_n + S4_n => pS2_pS2_S4_n
   rate = nuc * kf_trimmer * pS2_n^2 * S4_n
29. reaction29: pS2_pS2_S4_n => 2 pS2_n + S4_n
   rate = nuc * kb_trimmer * pS2_pS2_S4_n
30. reaction30: 3 pS2_c => pS2_pS2_pS2_c
   rate = cyt * Function_for_reaction30_0(index_kf_homotrimer, kf_trimmer, pS2_c)
31. reaction31: 3 pS2_n => pS2_pS2_pS2_n
   rate = nuc * Function_for_reaction31_0(index_kf_homotrimer, kf_trimmer, pS2_n)
32. reaction32: pS2_pS2_pS2_n => 3 pS2_n
   rate = nuc * Function_for_reaction32_0(index_kb_homotrimer, kb_trimmer, pS2_pS2_pS2_n)
33. reaction33: pS2_pS2_pS2_c => 3 pS2_c
   rate = cyt * Function_for_reaction33_0(index_kb_homotrimer, kb_trimmer, pS2_pS2_pS2_c)
34. reaction34: S2_c => S2_n
   rate = Function_for_reaction34_0(S2_c, S2_import_to_nuc, cyt)
35. reaction35: S2_n => S2_c
   rate = Function_for_reaction35_0(S2_export_from_nuc, S2_n, nuc)
36. reaction36: S4_c => S4_n
   rate = Function_for_reaction36_0(S4_c, S4_import_to_nuc, cyt)
37. reaction37: S4_n => S4_c
   rate = Function_for_reaction37_0(S4_export_from_nuc, S4_n, nuc)
38. reaction38: pS2_c => pS2_n
   rate = Function_for_reaction38_0(S2_import_to_nuc, cyt, pS2_c)
39. reaction39: pS2_n => pS2_c
   rate = Function_for_reaction39_0(S2_export_from_nuc, nuc, pS2_n)
40. reaction40: pS2_pS2_S4_c => pS2_pS2_S4_n
   rate = Function_for_reaction40_0(Trimer_import_to_nuc, cyt, pS2_pS2_S4_c)
41. reaction41: pS2_pS2_pS2_c => pS2_pS2_pS2_n
   rate = Function_for_reaction41_0(Trimer_import_to_nuc, cyt, pS2_pS2_pS2_c)
42. reaction42: pS2_n => S2_n
   rate = nuc * k_Dephos * pS2_n
43. reaction43: pS2_pS2_S4_n => pS2_n + S2_n + S4_n
   rate = nuc * Function_for_reaction43_0(index_trimer_dephos, k_Dephos, pS2_pS2_S4_n)
44. reaction44: (nothing) => S2_c
   rate = cyt * Function_for_reaction44_0(S2_export_from_nuc, S2_import_to_nuc, S2_total, kdeg_S2)
45. reaction45: (nothing) => S4_c
   rate = cyt * Function_for_reaction45_0(S4_export_from_nuc, S4_import_to_nuc, S4_total, kdeg_S4)
46. reaction46: (nothing) => TGFb_R1_surface
   rate = cyt * Function_for_reaction46_0(R1_total, index_k_out_1_relative_speed, k_in_1, kdeg_R1)
47. reaction47: (nothing) => TGFb_R2_surface
   rate = cyt * Function_for_reaction47_0(R2_total, index_k_out_2_relative_speed, k_in_2, kdeg_R2)
48. reaction50: (nothing) => Smad7mRNA1
   modifier: pS2_pS2_S4_n (raises the rate)
   rate = nuc * Function_for_reaction50(K_mran, hill_fact1, k_induced_S7_production, mRNA_prod, pS2_pS2_S4_n)
49. reaction51: Smad7mRNA1 => Smad7mRNA
   rate = Function_for_reaction51_0(Smad7mRNA1, export_cytoplasm, nuc)
50. reaction52: (nothing) => S7
   modifier: Smad7mRNA (raises the rate)
   rate = cyt * Function_for_reaction52_0(Smad7mRNA, k_S7_protein)
51. reaction53: S2_c => (nothing)
   rate = cyt * kdeg_S2 * S2_c
52. reaction54: S2_n => (nothing)
   rate = nuc * kdeg_S2 * S2_n
53. reaction55: pS2_n => (nothing)
   rate = nuc * kdeg_S2 * pS2_n
54. reaction56: pS2_c => (nothing)
   rate = cyt * kdeg_S2 * pS2_c
55. reaction57: S4_c => (nothing)
   rate = cyt * kdeg_S4 * S4_c
56. reaction58: S4_n => (nothing)
   rate = nuc * kdeg_S4 * S4_n
57. reaction59: pS2_pS2_S4_c => pS2_c + S4_c
   rate = cyt * kdeg_S2 * pS2_pS2_S4_c
58. reaction60: pS2_pS2_S4_c => 2 pS2_c
   rate = cyt * kdeg_S4 * pS2_pS2_S4_c
59. reaction61: pS2_pS2_pS2_c => 2 pS2_c
   rate = cyt * kdeg_S2 * pS2_pS2_pS2_c
60. reaction62: pS2_pS2_S4_n => pS2_n + S4_n
   rate = nuc * kdeg_S2 * pS2_pS2_S4_n
61. reaction63: pS2_pS2_S4_n => 2 pS2_n
   rate = nuc * kdeg_S4 * pS2_pS2_S4_n
62. reaction64: pS2_pS2_pS2_n => 2 pS2_n
   rate = nuc * kdeg_S2 * pS2_pS2_pS2_n
63. reaction65: Smad7mRNA1 => (nothing)
   rate = nuc * kmRNA1deg_S7 * Smad7mRNA1
64. reaction66: Smad7mRNA => (nothing)
   rate = cyt * kmRNAdeg_S7 * Smad7mRNA
65. reaction67: S7 => (nothing)
   rate = cyt * kdeg_S7 * S7

Rules and equations
- NUC_CYT_SMAD2 = (2 * pS2_pS2_S4_n + S2_n + pS2_n + 3 * pS2_pS2_pS2_n) / (2 * pS2_pS2_S4_c + S2_c + pS2_c + 3 * pS2_pS2_pS2_c)

Functions
- Function_for_reaction4_0(Active_R2, index_kb_R2, kf_R2_activation) = Active_R2 * index_kb_R2 * kf_R2_activation
- Function_for_reaction16_0(Inactive_Rec, index_induced_ligand_deg, kin_deg_Ligand) = Inactive_Rec * index_induced_ligand_deg * kin_deg_Ligand
- Function_for_reaction22_0(Active_Rec, index_active_Rec_internalize, k_in_1) = Active_Rec * index_active_Rec_internalize * k_in_1
- Function_for_reaction44_0(S2_export_from_nuc, S2_import_to_nuc, S2_total, kdeg_S2) = S2_total * (S2_import_to_nuc * kdeg_S2 + S2_export_from_nuc * kdeg_S2 + kdeg_S2^2) / (2 * S2_import_to_nuc + S2_export_from_nuc + kdeg_S2)
- Function_for_reaction3_0(TGFb, TGFb_R2_surface, kf_R2_activation) = TGFb * TGFb_R2_surface * kf_R2_activation
- Function_for_reaction15_0(Inactive_Rec, index_seq_kb, kf_Seq_S7_Rec) = Inactive_Rec * index_seq_kb * kf_Seq_S7_Rec
- Function_for_reaction5_0(Active_R2, index_kb_R2, kf_R2_activation) = Active_R2 * index_kb_R2 * kf_R2_activation
- Function_for_reaction30_0(index_kf_homotrimer, kf_trimmer, pS2_c) = index_kf_homotrimer * kf_trimmer * pS2_c^3
- Function_for_reaction20_0(TGFb_R1_endo, index_k_out_1_relative_speed, k_in_1) = TGFb_R1_endo * index_k_out_1_relative_speed * k_in_1
- Function_for_reaction35_0(S2_export_from_nuc, S2_n, nuc) = nuc * S2_n * S2_export_from_nuc
- Function_for_reaction51_0(Smad7mRNA1, export_cytoplasm, nuc) = nuc * Smad7mRNA1 * export_cytoplasm
- Function_for_reaction8_0(Active_Rec, index_kb_R1, kf_R1_activation) = Active_Rec * index_kb_R1 * kf_R1_activation
- Function_for_reaction43_0(index_trimer_dephos, k_Dephos, pS2_pS2_S4_n) = index_trimer_dephos * k_Dephos * pS2_pS2_S4_n
- Function_for_reaction17_0(Inactive_Rec, index_induced_R2_deg, kdeg_R2) = Inactive_Rec * index_induced_R2_deg * kdeg_R2
- Function_for_reaction6_0(Active_R2, index_kb_R2, k_medium, kf_R2_activation) = Active_R2 * index_kb_R2 * kf_R2_activation / k_medium
- Function_for_reaction1_0(TGFb, TGFb_R2_surface, k_medium, kf_R2_activation) = TGFb * TGFb_R2_surface * kf_R2_activation / k_medium
- Function_for_reaction2_0(TGFb, TGFb_R2_surface, kf_R2_activation) = TGFb * TGFb_R2_surface * kf_R2_activation
- Function_for_reaction38_0(S2_import_to_nuc, cyt, pS2_c) = cyt * S2_import_to_nuc * pS2_c
- Function_for_reaction34_0(S2_c, S2_import_to_nuc, cyt) = cyt * S2_c * S2_import_to_nuc
- Function_for_reaction21_0(TGFb_R2_endo, index_k_out_2_relative_speed, k_in_2) = TGFb_R2_endo * index_k_out_2_relative_speed * k_in_2
- Function_for_reaction31_0(index_kf_homotrimer, kf_trimmer, pS2_n) = index_kf_homotrimer * kf_trimmer * pS2_n^3
- Function_for_reaction32_0(index_kb_homotrimer, kb_trimmer, pS2_pS2_pS2_n) = index_kb_homotrimer * kb_trimmer * pS2_pS2_pS2_n
- Function_for_reaction47_0(R2_total, index_k_out_2_relative_speed, k_in_2, kdeg_R2) = R2_total * k_in_2 * kdeg_R2^2 / (k_in_2 * kdeg_R2 + kdeg_R2^2 + index_k_out_2_relative_speed * k_in_2 * kdeg_R2)
- Function_for_reaction39_0(S2_export_from_nuc, nuc, pS2_n) = nuc * S2_export_from_nuc * pS2_n
- Function_for_reaction33_0(index_kb_homotrimer, kb_trimmer, pS2_pS2_pS2_c) = index_kb_homotrimer * kb_trimmer * pS2_pS2_pS2_c
- Function_for_reaction41_0(Trimer_import_to_nuc, cyt, pS2_pS2_pS2_c) = cyt * Trimer_import_to_nuc * pS2_pS2_pS2_c
- Function_for_reaction45_0(S4_export_from_nuc, S4_import_to_nuc, S4_total, kdeg_S4) = S4_total * (S4_import_to_nuc * kdeg_S4 + S4_export_from_nuc * kdeg_S4 + kdeg_S4^2) / (2 * S4_import_to_nuc + S4_export_from_nuc + kdeg_S4)
- Function_for_reaction46_0(R1_total, index_k_out_1_relative_speed, k_in_1, kdeg_R1) = R1_total * k_in_1 * kdeg_R1^2 / (k_in_1 * kdeg_R1 + kdeg_R1^2 + index_k_out_1_relative_speed * k_in_1 * kdeg_R1)
- Function_for_reaction40_0(Trimer_import_to_nuc, cyt, pS2_pS2_S4_c) = cyt * Trimer_import_to_nuc * pS2_pS2_S4_c
- Function_for_reaction37_0(S4_export_from_nuc, S4_n, nuc) = nuc * S4_n * S4_export_from_nuc
- Function_for_reaction36_0(S4_c, S4_import_to_nuc, cyt) = cyt * S4_c * S4_import_to_nuc
- Function_for_reaction52_0(Smad7mRNA, k_S7_protein) = Smad7mRNA * k_S7_protein
- Function_for_reaction25_0(Active_Rec_endo, S2_c, k_phosphorylation) = Active_Rec_endo * S2_c * k_phosphorylation
- Function_for_reaction50(K_mran, hill_fact1, k_induced_S7_production, mRNA_prod, pS2_pS2_S4_n) = mRNA_prod + k_induced_S7_production * pS2_pS2_S4_n^hill_fact1 / (K_mran^hill_fact1 + pS2_pS2_S4_n^hill_fact1)

Parameters
K_mran = 223.595; R1_total = 34.8728; R2_total = 34.9992; S2_export_from_nuc = 1.9987; S2_import_to_nuc = 0.371577; S2_total = 876.042; S4_export_from_nuc = 0.196811; S4_import_to_nuc = 0.0370885; S4_total = 629.893; Trimer_import_to_nuc = 0.144033; export_cytoplasm = 0.0304371; hill_fact1 = 3.98593
index_active_Rec_internalize = 0.537381; index_induced_R2_deg = 1.00038; index_induced_ligand_deg = 2.72107; index_k_out_1_relative_speed = 0.566652; index_k_out_2_relative_speed = 0.245785; index_kb_R1 = 1.6123; index_kb_R2 = 8.70468; index_kb_homotrimer = 0.0164056; index_kf_homotrimer = 4.48446; index_seq_kb = 0.000881183; index_trimer_dephos = 2.60999; k5 = 47
k_Dephos = 0.139418; k_S7_protein = 0.21827; k_disso_Active_Rec = 0.00103715; k_in_1 = 0.200921; k_in_2 = 0.625805; k_induced_S7_production = 4.99901; k_medium = 2018.93; k_phosphorylation = 0.0701274; kb_trimmer = 1.60762; kdeg_R1 = 0.0586555; kdeg_R2 = 0.00100039; kdeg_S2 = 0.000514148
kdeg_S4 = 0.00480203; kdeg_S7 = 0.00102254; kf_R1_activation = 4.98548; kf_R2_activation = 4.95555; kf_Seq_S7_Rec = 0.882167; kf_trimmer = 4.8143; kin_deg_Ligand = 0.720198; kmRNA1deg_S7 = 0.00521889; kmRNAdeg_S7 = 0.0990155; mRNA_prod = 0.0130887; TGFb_LIGAND_Dose = 1

Initial assignments
- TGFb_R1_surface = R1_total * kdeg_R1 * (kdeg_R1 + index_k_out_1_relative_speed * k_in_1) / (k_in_1 * kdeg_R1 + kdeg_R1^2 + index_k_out_1_relative_speed * k_in_1 * kdeg_R1)
- TGFb_R2_surface = R2_total * kdeg_R2 * (kdeg_R2 + index_k_out_2_relative_speed * k_in_2) / (k_in_2 * kdeg_R2 + kdeg_R2^2 + index_k_out_2_relative_speed * k_in_2 * kdeg_R2)
- TGFb_R1_endo = R1_total * k_in_1 * kdeg_R1 / (k_in_1 * kdeg_R1 + kdeg_R1^2 + index_k_out_1_relative_speed * k_in_1 * kdeg_R1)
- TGFb_R2_endo = R2_total * k_in_2 * kdeg_R2 / (k_in_2 * kdeg_R2 + kdeg_R2^2 + index_k_out_2_relative_speed * k_in_2 * kdeg_R2)
- TGFb = TGFb_LIGAND_Dose
- S2_c = S2_total * (S2_export_from_nuc + kdeg_S2) / (2 * S2_import_to_nuc + S2_export_from_nuc + kdeg_S2)
- S4_c = S4_total * (S4_export_from_nuc + kdeg_S4) / (2 * S4_import_to_nuc + S4_export_from_nuc + kdeg_S4)
- Smad7mRNA = export_cytoplasm * mRNA_prod / (2 * kmRNAdeg_S7 * (export_cytoplasm + kmRNA1deg_S7))
- S7 = export_cytoplasm * k_S7_protein * mRNA_prod / (2 * kdeg_S7 * kmRNAdeg_S7 * (export_cytoplasm + kmRNA1deg_S7))
- Smad7mRNA1 = mRNA_prod / (export_cytoplasm + kmRNA1deg_S7)
- S2_n = 2 * S2_total * S2_import_to_nuc / (2 * S2_import_to_nuc + S2_export_from_nuc + kdeg_S2)
- S4_n = 2 * S4_total * S4_import_to_nuc / (2 * S4_import_to_nuc + S4_export_from_nuc + kdeg_S4)